2-Hydroxyphenethylamine
Rattus norvegicus, Comparative Toxicogenomics Database, MeSH D015078

Effects on cell and tissue processes:
- 2-Hydroxyphenethylamine results in increased lipid catabolic process, in Adipocytes, White (PMID 10344530)
- Bupranolol inhibits the reaction [2-Hydroxyphenethylamine results in increased lipid catabolic process], in Adipocytes, White (PMID 10344530)
- CGP 20712A inhibits the reaction [2-Hydroxyphenethylamine results in increased lipid catabolic process], in Adipocytes, White (PMID 10344530)
- ICI 118551 inhibits the reaction [2-Hydroxyphenethylamine results in increased lipid catabolic process], in Adipocytes, White (PMID 10344530)
